HOXD11 (homeobox D11)
Signalling relations curated in SPIKE. Organism: Homo sapiens.

Upstream: ZBTB16 regulates (effect not stated) HOXD11 by transcription regulation [Barna 2002, PMID 12408802]